Pathway: Renal cell carcinoma
KEGG reference pathway map05211
Class: Human Diseases > Cancer: specific types

Renal cell cancer (RCC) accounts for ~3% of human malignancies and its incidence appears to be rising. Although most cases of RCC seem to occur sporadically, an inherited predisposition to renal cancer accounts for 1-4% of cases. RCC is not a single disease, it has several morphological subtypes. Conventional RCC (clear cell RCC) accounts for ~80% of cases, followed by papillary RCC (10-15%), chromophobe RCC (5%), and collecting duct RCC (<1%). Genes potentially involved in sporadic neoplasms of each particular type are VHL, MET, BHD, and FH respectively. In the absence of VHL, hypoxia-inducible factor alpha (HIF-alpha) accumulates, leading to production of several growth factors, including vascular endothelial growth factor and platelet-derived growth factor. Activated MET mediates a number of biological effects including motility, invasion of extracellular matrix, cellular transformation, prevention of apoptosis and metastasis formation. Loss of functional FH leads to accumulation of fumarate in the cell, triggering inhibition of HPH and preventing targeted pVHL-mediated degradation of HIF-alpha. BHD mutations cause the Birt-Hogg-Dube syndrome and its associated chromophobe, hybrid oncocytic, and conventional (clear cell) RCC.

## Interactions and regulation
- Key: -> activation, -| inhibition, => induced expression, =| repressed expression, --- binding, -+- dissociation, ..> indirect effect, -/- lost interaction, ... state change.
- EP300 --- HIF1A/HIF2A
- HIF1A/HIF2A => SLC2A1; VEGFA; TGFB1/TGFB2/TGFB3; PDGFB; TGFA
- EGLN -> HIF1A/HIF2A
- ARNT/ARNT2 --- HIF1A/HIF2A
- HGF -> MET
- MET -> GAB1 (phosphorylation)
- MET -> GRB2
- GRB2 -> SOS
- GAB1 -> PIK3CA_B_D/PIK3R1_2_3; CRK; PTPN11; GRB2
- PTPN11 ..> ERK
- ERK -> ETS1; JUN (phosphorylation)
- CRK -> RAPGEF1
- RAPGEF1 -> RAP1A/RAP1B
- PIK3CA_B_D/PIK3R1_2_3 ..> AKT
- AKT -| BAD
- BRAF/RAF1/ARAF -> MAP2K1/MAP2K2 (phosphorylation)
- MAP2K1/MAP2K2 -> ERK (phosphorylation)
- RAC1 -> PAK1 group (PAK1, PAK2, PAK3, PAK4, PAK5, PAK6)
- CDC42 -> PAK1 group
- Fumarate -| EGLN

## Orthologs on the map
- phosphatidylinositol-4,5-bisphosphate 3-kinase catalytic subunit alpha/beta/delta (PIK3CA_B_D, K00922) [EC 2.7.1.153]: human PIK3CA, PIK3CB, PIK3CD, PIK3CG
- fumarate hydratase, class II (fumC, FH, K01679) [EC 4.2.1.2]: human FH; budding yeast FUM1; E. coli fumC
- Bcl-2-antagonist of cell death (BAD, K02158): human BAD
- phosphoinositide-3-kinase regulatory subunit alpha/beta/delta (PIK3R1_2_3, K02649): human P3R3URF-PIK3R3, PIK3R5, PIK3R1, PIK3R2, PIK3R3
- C-ets-1 (ETS1, pnt, K02678): human ETS1, ETS2
- GTPase HRas (HRAS, K02833): human HRAS
- son of sevenless (SOS, K03099): human SOS1, SOS2; budding yeast CDC25
- E3 ubiquitin-protein ligase RBX1 (RBX1, ROC1, K03868) [EC 2.3.2.32]: human RBX1; budding yeast HRT1
- cullin 2 (CUL2, K03870): human CUL2
- von Hippel-Lindau disease tumor supressor (VHL, K03871): human VHL
- elongin-C (ELOC, TCEB1, K03872): human ELOC; budding yeast ELC1
- elongin-B (ELOB, TCEB2, K03873): human ELOB
- Ras-related protein Rap-1A (RAP1A, K04353): human RAP1A
- growth factor receptor-bound protein 2 (GRB2, K04364): human GRB2
- B-Raf proto-oncogene serine/threonine-protein kinase (BRAF, K04365) [EC 2.7.11.1]: human BRAF
- RAF proto-oncogene serine/threonine-protein kinase (RAF1, K04366) [EC 2.7.11.1]: human RAF1
- mitogen-activated protein kinase kinase 1 (MAP2K1, MEK1, K04368) [EC 2.7.12.2]: human MAP2K1
- mitogen-activated protein kinase kinase 2 (MAP2K2, MEK2, K04369) [EC 2.7.12.2]: human MAP2K2
- mitogen-activated protein kinase 1/3 (ERK, MAPK1_3, K04371) [EC 2.7.11.24]: human MAPK1, MAPK3; budding yeast FUS3, KSS1
- Ras-related C3 botulinum toxin substrate 1 (RAC1, K04392): human RAC1
- cell division control protein 42 (CDC42, K04393): human CDC42; budding yeast CDC42
- p21-activated kinase 1 (PAK1, K04409) [EC 2.7.11.1]: human PAK1; budding yeast STE20
- p21-activated kinase 2 (PAK2, K04410) [EC 2.7.11.1]: human PAK2
- C-crk adapter molecule crk (CRK, CRKII, K04438): human CRK, CRKL
- transcription factor AP-1 (JUN, K04448): human JUN
- RAC serine/threonine-protein kinase (AKT, K04456) [EC 2.7.11.1]: human AKT3, AKT1, AKT2
- E1A/CREB-binding protein (EP300, CREBBP, K04498) [EC 2.3.1.48]: human CREBBP, EP300
- proto-oncogene tyrosine-protein kinase Met (MET, HGFR, K05099) [EC 2.7.10.1]: human MET
- vascular endothelial growth factor A (VEGFA, K05448): human VEGFA
- hepatocyte growth factor (HGF, K05460): human HGF
- p21-activated kinase 3 (PAK3, MRX30, K05733) [EC 2.7.11.1]: human PAK3
- p21-activated kinase 4 (PAK4, K05734) [EC 2.7.11.1]: human PAK4
- p21-activated kinase 6 (PAK6, K05735) [EC 2.7.11.1]: human BUB1B-PAK6, PAK6
- p21-activated kinase 5 (PAK5, PAK7, K05736) [EC 2.7.11.1]: human PAK5
- Rap guanine nucleotide exchange factor 1 (RAPGEF1, GRF2, K06277): human RAPGEF1
- cyclin-dependent kinase inhibitor 1A (CDKN1A, P21, K06625): human CDKN1A
- tyrosine-protein phosphatase non-receptor type 11 (PTPN11, SHP2, K07293) [EC 3.1.3.48]: human PTPN11
- MFS transporter, SP family, solute carrier family 2 (facilitated glucose transporter), member 1 (SLC2A1, GLUT1, K07299): human SLC2A1
- GTPase KRas (KRAS, KRAS2, K07827): human KRAS; budding yeast RAS2, RAS1
- GTPase NRas (NRAS, K07828): human NRAS
- Ras-related protein Rap-1B (RAP1B, K07836): human RAP1B; budding yeast RSR1
- hypoxia-inducible factor 1 alpha (HIF1A, K08268): human HIF1A
- transforming growth factor, alpha (TGFA, K08774): human TGFA
- A-Raf proto-oncogene serine/threonine-protein kinase (ARAF, ARAF1, K08845) [EC 2.7.11.1]: human ARAF
- hypoxia-inducible factor 2 alpha (HIF2A, EPAS1, K09095): human EPAS1
- aryl hydrocarbon receptor nuclear translocator (ARNT, K09097): human ARNT
- transcription factor E3 (TFE3, K09105): human TFE3
- hypoxia-inducible factor prolyl hydroxylase (EGLN, HPH, K09592) [EC 1.14.11.29]: human EGLN2, EGLN3, EGLN1
- GRB2-associated-binding protein 1 (GAB1, K09593): human GAB1
- folliculin (FLCN, BHD, K09594): human FLCN
- proline-rich protein PRCC (PRCC, K13105): human PRCC
- transforming growth factor beta-1 (TGFB1, K13375): human TGFB1
- transforming growth factor beta-2 (TGFB2, K13376): human TGFB2
- transforming growth factor beta-3 (TGFB3, K13377): human TGFB3
- aryl hydrocarbon receptor nuclear translocator 2 (ARNT2, K15589): human ARNT2
- platelet-derived growth factor subunit B (PDGFB, K17386): human PDGFB

## Compounds
- Oxygen (C00007)
- Fumarate (C00122)
- (S)-Malate (C00149)

## Network elements (human)
- Mutation-activated MET to RAS-ERK signaling pathway (N00005)
- Mutation-activated MET to PI3K signaling pathway (N00044)
- Loss of VHL to HIF-1 signaling pathway (N00080)
- Mutation-inactivated VHL to HIF-1 signaling pathway (N00081)
- VHL mutation to HIF-2 signaling pathway (N01873)

## Diseases
- Renal cell carcinoma (H00021)

## Related pathways
- Citrate cycle (TCA cycle) (map00020)
- MAPK signaling pathway (map04010)
- HIF-1 signaling pathway (map04066)
- Ubiquitin mediated proteolysis (map04120)
- TGF-beta signaling pathway (map04350)
- VEGF signaling pathway (map04370)

## References
- Cohen HT and McGovern FJ. Renal-cell carcinoma. N Engl J Med 353:2477-90 (2005) doi:10.1056/NEJMra043172
- Pavlovich CP and Schmidt LS. Searching for the hereditary causes of renal-cell carcinoma. Nat Rev Cancer 4:381-93 (2004) doi:10.1038/nrc1364
- Linehan WM et al. The genetic basis of cancer of the kidney. J Urol 170:2163-72 (2003) doi:10.1097/01.ju.0000096060.92397.ed
- Kim WY and Kaelin WG. Role of VHL gene mutation in human cancer. J Clin Oncol 22:4991-5004 (2004) doi:10.1200/JCO.2004.05.061
- Sudarshan S et al. HIF and fumarate hydratase in renal cancer. Br J Cancer 96:403-7 (2007) doi:10.1038/sj.bjc.6603547
- Sudarshan S et al. Mechanisms of disease: hereditary leiomyomatosis and renal cell cancer--a distinct form of hereditary kidney cancer. Nat Clin Pract Urol 4:104-10 (2007) doi:10.1038/ncpuro0711
- Birchmeier C et al. Met, metastasis, motility and more. Nat Rev Mol Cell Biol 4:915-25 (2003) doi:10.1038/nrm1261
- Muller-Hocker J et al. Overexpression of cyclin D1, D3, and p21 in an infantile renal carcinoma with Xp11.2 TFE3-gene fusion. Pathol Res Pract 204:589-97 (2008) doi:10.1016/j.prp.2008.01.010
- Bodmer D et al. Understanding familial and non-familial renal cell cancer. Hum Mol Genet 11:2489-98 (2002) doi:10.1093/hmg/11.20.2489
- Kauffman EC et al. Molecular genetics and cellular features of TFE3 and TFEB fusion kidney cancers. Nat Rev Urol 11:465-75 (2014) doi:10.1038/nrurol.2014.162
- Skalsky YM et al. PRCC, the commonest TFE3 fusion partner in papillary renal carcinoma is associated with pre-mRNA splicing factors. Oncogene 20:178-87 (2001) doi:10.1038/sj.onc.1204056
- Medendorp K et al. The renal cell carcinoma-associated oncogenic fusion protein PRCCTFE3 provokes p21 WAF1/CIP1-mediated cell cycle delay. Exp Cell Res 315:2399-409 (2009) doi:10.1016/j.yexcr.2009.04.022
- PubMed ids linked to this entry: 11313942, 12351585, 14634372, 14685170, 15122209, 15611513, 16339096, 17211469, 17287871, 18358634, 19422821, 25048860
